Automatic matches of the figure's words to Homo sapiens gene names (unchecked): GSDMD, CGAS, NLRP3, TLR4, DEFA1, DEFA3, HNP1, ST2, IL33, HMGB1

Caption: Potential mechanisms of EC pyroptosis in sepsis. The GSDMD-NT-dependent pathway participates in activating pyroptosis by inducing the formation of transmembrane pores and mitochondrial damage, which further promotes pyroptosis. The NLRP3-dependent pathway is important in pyroptosis occurrence, and several DAMPs, such as extracellular histones and eCIRP, and complement C3a can increase NLRP3 levels. Recent research has demonstrated that Group 2 innate lymphoid cells (ILC2), hepatocytes, and macrophage can regulate pyroptosis by influencing caspase family proteins or NLRP3. Created in BioRender. Jiang, L. (2024) http://BioRender.com/b96h492
Paper: Sepsis-Induced Endothelial Dysfunction: Permeability and Regulated Cell Death. Wei Zhang, et al. J Inflamm Res. 2024;17(NA). PMC11612565, F4
Pathway figure: Mechanisms of EC pyroptosis in sepsis
